SLC-mediated transmembrane transport

Organism: Homo sapiens
Source: Reactome R-HSA-425407; GO: transmembrane transport (GO:0055085)

Part of: Transport of small molecules
Child pathways:
- Metal ion SLC transporters
- SLC-mediated transport of inorganic anions
- Inositol transporters
- Cellular hexose transport
- SLC-mediated transport of neurotransmitters
- Organic cation transport
- SLC-mediated transport of organic anions
- SLC-mediated transport of oligopeptides
- SLC-mediated transport of amino acids
- Transport of vitamins, nucleosides, and related molecules

Proteins with transporting functions can be roughly classified into 3 categories: ATP-powered pumps, ion channels, and transporters. Pumps utilize the energy released by ATP hydrolysis to power the movement of the substrates across the membrane, against their electrochemical gradient. Channels at the open state can transfer the substrates (ions or water) down their electrochemical gradient, at an extremely high efficiency (up to 108 s-1). Transporters facilitate the movement of a specific substrate either against or following their concentration gradient, at a lower speed (about 102 -104 s-1); as generally believed, conformational change of the transporter protein is involved in the transfer process.
According to the Human Genome Organization (HUGO) Gene Nomenclature Committee, all human transporters can be grouped into the solute-carrier (SLC) superfamily (http://www.genenames.org/genefamilies/SLC). Currently, there are 55 SLC families in the superfamily, with a total of at least 362 putatively functional protein-coding genes (Hediger et al. 2004, He et al. 2009; http://www.bioparadigms.org/slc/intro.htm). At least 20-25% amino-acid sequence identity is shared by members belonging to the same SLC family. No homology is shared between different SLC families. While the HUGO nomenclature system by definition only includes human genes, the nomenclature system has been informally extended to include rodent species through the use of lower cases letters (e.g., Slc1a1 denotes the rodent ortholog of the human SLC1A1 gene). And it's worthwhile to mention that pumps, channels and aquaporins are not included in SLC superfamily.
To date, nine SLC gene families (SLC4, SLC5, SLC8, SLC9, SLC12, SLC20, SLC24, SLC26 and SLC34) comprise the group that exclusively transports inorganic cations and anions across membranes. A further eight SLC gene families (SLC1, SLC6, SLC7, SLC16, SLC25, SLC36, SLC38 and SLC43) are involved in the transport of amino acids and oligopeptides (He et al. 2009). Two gene families are responsible for glucose transport in humans. SLC2 (encoding GLUTs) and SLC5 (encoding SGLTs) families mediate glucose absorption in the small intestine, glucose reabsorption in the kidney, glucose uptake by the brain across the blood-brain barrier and glucose release by all cells in the body (Wood & Trayhurn 2003).
SLC transporters are able to transport bile salts, organic acids, metal ions and amine compounds. Myo-Inositol is a precursor to phosphatidylinositols (PtdIns) and to the inositol phosphates (IP), which serve as second messengers and also act as key regulators of many cell functions (Schneider 2015). Mono-, di- and tri-carboxylate transporters mediate the transport of these acids across cellular membranes (Pajor 2006, Morris & Felmlee 2008). Essential metals are transported by metal-transporting proteins, which also control their efflux to avoid toxic build-up (Bressler et al. 2007). The SLC6 gene family encodes proteins that mediate neurotransmitter uptake in the central nervous system (CSN) and peripheral nervous system (PNS), thus terminating a synaptic signal (Chen et al. 2004). Urea transport is particularly important in the process of urinary concentration and for rapid urea equilibrium in non-renal tissues (Olives et al. 1994). Choline uptake is the rate-limiting step in the synthesis of the neurotransmitter acetylcholine. SLC genes SLC5A7 and the SLC44 family encode choline transporters (Traiffort et al. 2005). The SLC22 gene family of solute carriers function as organic cation transporters (OCTs), cation/zwitterion transporters (OCTNs) and organic anion transporters (OATs). They play important roles in drug absorption and excretion. Substrates include xenobiotics, drugs, and endogenous amine compounds (Koepsell & Endou 2004).
The human SLC5A6 encodes the Na+-dependent multivitamin transporter SMVT (Prasad et al. 1999). SMVT co-transports biotin (vitamin B7), D-Pantothoate (vitamin B5) and lipoic acid into cells with Na+ ions electrogenically. Four SLC gene families encode transporters that play key roles in nucleoside and nucleobase uptake for salvage pathways of nucleotide synthesis, and in the cellular uptake of nucleoside analogues used in the treatment of cancers and viral diseases (He et al. 2009). The human gene SLC33A1 encodes acetyl-CoA transporter AT1 (Kanamori et al. 1997). Acetyl-CoA is transported to the lumen of the Golgi apparatus, where it serves as the substrate of acetyltransferases that O-acetylates sialyl residues of gangliosides and glycoproteins. Nucleotide sugars are used as sugar donors by glycosyltransferases to create the sugar chains for glycoconjugates such as glycoproteins, polysaccharides and glycolipids. The human solute carrier family SLC35 encode nucleotide sugar transporters (NSTs), localised on Golgi and ER membranes, which can mediate the antiport of nucleotide sugars in exchange for the corresponding nucleoside monophosphates (eg. UMP for UDP-sugars) (Handford et al. 2006). Long chain fatty acids (LCFAs) can be used for energy sources and steroid hormone synthesis and regulate many cellular processes such as inflammation, blood pressure, the clotting process, blood lipid levels and the immune response. The SLC27A family encode fatty acid transporter proteins (FATPs) (Anderson & Stahl 2013). The SLC gene family members SLCO1 SLCO2 and SLCO3 encode organic anion transporting polypeptides (OATPs). OATPs are membrane transport proteins that mediate the sodium-independent transport of a wide range of amphipathic organic compounds including bile salts, steroid conjugates, thyroid hormones, anionic oligopeptides and numerous drugs (Hagenbuch & Meier 2004).
Evidence (PubMed): 17439925, 12568659, 7989337, 10334869, 18195086, 23506886, 25819438, 14579113, 19164095, 16211368, 18400693, 15715662, 12719981, 9096318, 17693766, 18523892, 14624363, 16981043, 12883891

Genes (sub-pathways included) (244): AHCYL2, APOD, ARL2, ARL2BP, AVP, BSG, CALM1, CP, CTNS, EMB, FGF21, HEPH, LCN1, LCN12, LCN15, LCN9, MIR32, PDZD11, RSC1A1, RUNX1, SLC10A6, SLC11A1, SLC11A2, SLC12A1, SLC12A2, SLC12A3, SLC12A4, SLC12A5, SLC12A6, SLC12A7, SLC13A1, SLC13A2, SLC13A3, SLC13A4, SLC13A5, SLC14A1, SLC14A2, SLC15A1, SLC15A3, SLC15A4, SLC16A1, SLC16A10, SLC16A2, SLC16A3, SLC16A7, SLC16A8, SLC17A1, SLC17A5, SLC17A6, SLC17A7, SLC17A8, SLC1A1, SLC1A2, SLC1A3, SLC1A4, SLC1A5, SLC1A6, SLC1A7, SLC20A1, SLC20A2, SLC22A1, SLC22A11, SLC22A12, SLC22A15, SLC22A16, SLC22A2, SLC22A3, SLC22A4, SLC22A5, SLC22A6, SLC22A7, SLC22A8, SLC24A1, SLC24A2, SLC24A3, SLC24A4, SLC24A5, SLC25A1, SLC25A10, SLC25A11, SLC25A18, SLC25A22, SLC25A26, SLC25A29, SLC25A4, SLC25A5, SLC25A6, SLC26A1, SLC26A11, SLC26A2, SLC26A3, SLC26A4, SLC26A6, SLC26A7, SLC26A9, SLC27A1, SLC27A4, SLC27A6, SLC28A1, SLC28A2, SLC28A3, SLC29A1, SLC29A2, SLC29A3, SLC29A4, SLC2A1, SLC2A10, SLC2A11, SLC2A12, SLC2A13, SLC2A14, SLC2A2, SLC2A3, SLC2A4, SLC2A6, SLC2A7, SLC2A8, SLC2A9, SLC30A1, SLC30A10, SLC30A2, SLC30A3, SLC30A5, SLC30A8, SLC31A1, SLC32A1, SLC33A1, SLC34A1, SLC34A2, SLC34A3, SLC35A1, SLC35A2, SLC35A3, SLC35B2, SLC35B3, SLC35B4, SLC35C1, SLC35D1, SLC35D2, SLC36A1, SLC36A2, SLC36A4, SLC38A1, SLC38A2, SLC38A3, SLC38A4, SLC38A5, SLC39A1, SLC39A10, SLC39A14, SLC39A2, SLC39A3, SLC39A4, SLC39A5, SLC39A6, SLC39A7, SLC39A8, SLC3A1, SLC3A2, SLC40A1, SLC41A1, SLC41A2, SLC43A1, SLC43A2, SLC44A1, SLC44A2, SLC44A3, SLC44A4, SLC44A5, SLC45A3, SLC47A1, SLC47A2, SLC4A1, SLC4A10, SLC4A2, SLC4A3, SLC4A4, SLC4A5, SLC4A7, SLC4A8, SLC4A9, SLC50A1, SLC5A1, SLC5A10, SLC5A11, SLC5A12, SLC5A2, SLC5A3, SLC5A4, SLC5A5, SLC5A6, SLC5A7, SLC5A8, SLC5A9, SLC60A2, SLC67A1, SLC6A1, SLC6A11, SLC6A12, SLC6A13, SLC6A14, SLC6A15, SLC6A19, SLC6A2, SLC6A20, SLC6A3, SLC6A4, SLC6A5, SLC6A6, SLC6A7, SLC6A9, SLC7A1, SLC7A10, SLC7A11, SLC7A2, SLC7A3, SLC7A5, SLC7A6, SLC7A7, SLC7A8, SLC7A9, SLC8A1, SLC8A2, SLC8A3, SLC8B1, SLC9A1, SLC9A2, SLC9A3, SLC9A4, SLC9A5, SLC9A6, SLC9A7, SLC9A8, SLC9A9, SLCO1A2, SLCO1B1, SLCO1B3, SLCO1C1, SLCO2A1, SLCO2B1, SLCO3A1, SLCO4A1, SLCO4C1, SRI